Ligand: Defb4
Organism: Mus musculus
Protein name: Beta-defensin 4

Receptors in cell-cell communication lists:
1. Ccr6 (C-C chemokine receptor type 6): listed by Baccin 2020, Cain 2020; secreted ligand; curators' verdict: not expressed
2. Tlr4 (Toll-like receptor 4): listed by Baccin 2020, Cain 2020; secreted ligand; curators' verdict: not expressed; PMID 12411706